Equation: (2S)-versicolorone + NADP(+) = 1'-hydroxyversicolorone + NADPH + H(+)
Left side:
- (2S)-versicolorone [(2S)-versicolorone(1−)]: CHEBI:73281; formula C20H17O8, charge -1; SMILES CC(=O)CC[C@H](CO)c1c([O-])cc2c(c1O)C(=O)c1c(O)cc(O)cc1C2=O
- NADP(+) [NADP(3−)]: CHEBI:58349; formula C21H25N7O17P3, charge -3; SMILES NC(=O)c1ccc[n+]([C@@H]2O[C@H](COP(=O)([O-])OP(=O)([O-])OC[C@H]3O[C@@H](n4cnc5c(N)ncnc54)[C@H](OP(=O)([O-])[O-])[C@@H]3O)[C@@H](O)[C@H]2O)c1
Right side:
- 1'-hydroxyversicolorone [hydroxyversicolorone(1−)]: CHEBI:77907; formula C20H15O8, charge -1; SMILES CC(=O)CC[C@H]1c2c(cc3c(c2O)C(=O)c2c(O)cc([O-])cc2C3=O)O[C@@H]1O
- NADPH [NADPH(4−)]: CHEBI:57783; formula C21H26N7O17P3, charge -4; SMILES NC(=O)C1=CN([C@@H]2O[C@H](COP(=O)([O-])OP(=O)([O-])OC[C@H]3O[C@@H](n4cnc5c(N)ncnc54)[C@H](OP(=O)([O-])[O-])[C@@H]3O)[C@@H](O)[C@H]2O)C=CC1
- H(+) [hydron]: CHEBI:15378; formula H, charge 1; SMILES [H+]
Reaction SMILES (left to right): CC(=O)CC[C@H](CO)C1=C(O)C2=C(C=C1[O-])C(=O)C1=C(C2=O)C(O)=CC(O)=C1.NC(=O)C1=CC=C[N+]([C@@H]2O[C@H](COP(=O)([O-])OP(=O)([O-])OC[C@H]3O[C@@H](N4C=NC5=C4N=CN=C5N)[C@H](OP(=O)([O-])[O-])[C@@H]3O)[C@@H](O)[C@H]2O)=C1>>CC(=O)CC[C@H]1C2=C(O)/C3=C(/C=C/2O[C@@H]1O)C(=O)C1=C(C3=O)C(O)=CC([O-])=C1.NC(=O)C1=CN([C@@H]2O[C@H](COP(=O)([O-])OP(=O)([O-])OC[C@H]3O[C@@H](N4C=NC5=C4N=CN=C5N)[C@H](OP(=O)([O-])[O-])[C@@H]3O)[C@@H](O)[C@H]2O)C=CC1.[H+]
Status: approved, chemically balanced.

Enzymes curated in Swiss-Prot (1 proteins, 1 organisms):
- Aspergillus parasiticus: vrdA (B9WYE6; experimental; PMID:19211038)

Literature: PMID:19211038, PMID:16349333

Enzyme classification: EC 1.1.1.353, versiconal hemiacetal acetate reductase
Gene Ontology function: GO:0102974 hydroxyversicolorone reductase activity
Cross-references: MetaCyc RXN-9489; KEGG R09756
Rhea entry RHEA:35691.
